Lesiczka2024 - Genome-scale Metabolic Model Midichloria mitochondrii (BioModels MODEL2404170001): Exchange and demand reactions
Organism: Candidatus Midichloria mitochondrii
146 reactions.

Boundary reactions, cytosol, leaves the system: 2-Octaprenyl-6-hydroxyphenol; S-Adenosyl-4-methylthio-2-oxobutanoate.
Boundary reactions, extracellular space, both ways: 3-Methylbutanoic acid; 3-Oxoadipate; 4-Aminobutanoate; 4-Aminobenzoate; 4-Hydroxy-benzyl alcohol; 4-Hydroxybenzaldehyde; 4-Hydroxybenzoate; Trans 4 Hydroxy L proline; 5'-deoxyribose; 5-Methylcytosine; L-alanine-D-glutamate-meso-2,6-diaminoheptanedioate; L-alanine-L-glutamate; Acetate; Acetaldehyde; N-Acetyl-D-glucosamine 1-phosphate; R Acetoin; Adenosine; 2-Oxoglutarate; D-Alanine; L-Alanine; L alaninylhistidine; L alaninylleucine; L alaninylthreonine; L alaninyltryptophan; L-Arabinose; L-Arginine; L-Asparagine; L-Aspartate; Biotin; Butyrate (n-C4:0); Benzoate; Calcium; Cellulose (n=4 repeating units); Cys Gly; Choline; Chorismate; Citrate; Chloride; CO2; Carbon monoxide; Co2+; Creatine cytosol; L-Carnitine; Copper; L-Cysteine; Cytidine; 2,3-dihydroxybenzoate; Deoxyadenosine; Deoxycytidine; Deoxyguanosine; Diacetyl; Deoxyinosine; Deoxyuridine; Enterochelin; Ethanolamine; Ethanol; Fe2+; Iron (Fe3+); Fe(III)dicitrate; Ferrypyoverdine P putida KT2440 specific; Fe-enterobactin; Formate; Fumarate; Sn-Glycero-3-phosphoethanolamine; D-Galacturonate; Glycolaldehyde; D-Glucuronate; L-Glutamine; L-Glutamate; Glycine; Glycine betaine; Glycerol 3-phosphate; Glycerol; L glycinylglutamine; L glycinylglutamate; L Glycinylmethionine; Glycylphenylalanine; L glycinylserine; GMP; Guanine; Hydrogen; H2O; Hydrogen sulfide; H+; L-Histidine; L histidinylglycine; L histidinylhistidine; Hypoxanthine; L-Isoleucine; Indole; Myo-Inositol; Inosine; Potassium; L-Leucine; Leucylleucine; L-Lysine; D-Malate; L-Malate; Methanol; D-Methionine; L-Methionine; Magnesium; Manganese; Ammonium; NMN; Nitrite; Nitrate; O2; Octadecenoate (n-C18:1); Orotate; Oxalate; Phenylacetaldehyde; L-Phenylalanine; Protoheme; Phosphate; Pimelate; (R)-Pantothenate; Propionate (n-C3:0); Propanoyl phosphate; L-Proline; L-Prolinylglycine; Putrescine; Pyoverdine P putida specific; Pyruvate; Riboflavin C17H20N4O6; Sulfur; Salmochelin-S4; Salmochelin-S4-Fe-III; L-Serine; Sulfite; Sulfate; Succinate; Thiamin; L-Threonine; Thymine; Toluene; L-Tryptophan; Thiosulfate; L-Tyrosine; Uracil; Urea; Uridine; L-Valine; Zinc.